Possible Homo sapiens genes, matched automatically to the figure's text: ATF6, EIF2A, XBP1, IL1B

Caption: The UPR signalling cascades triggered by dissociation of the chaperone GRP78 from the ER transmembrane proteins PERK, IRE1, and ATF6, and activated by biomechanical injury, nitric oxide, and certain inflammatory mediators. Alternatively spliced, transcriptionally activated XBP1 (XBP1s) promotes chondrocyte maturation to procatabolic hypertrophic differentiation, mediated in part by cross-talk with the ATF6 pathway. XBP1s also drives matrix pro-catabolic responses in response to IL-1β, as does excess CHOP, another terminal UPR effector. CHOP also promotes chondrocyte superoxide production and apoptosis. Knock-out of CHOP is chondroprotective in mouse knee instability-induced OA in vivo.Abbreviations: ATF6, activating transcription factor 6; CHOP, C/EBP homologous protein; ER, endoplasmic reticulum; GRP78, 78 kDa glucose-regulated protein; IRE1, inositol-requiring protein 1; PERK, protein kinase RNA-like ER kinase; UPR, unfolded protein response; XBP1, X-box-binding protein 1; XBP1s, X-box-binding protein 1 splicing form.
Paper: Emerging regulators of the inflammatory process in osteoarthritis. Ru Liu-Bryan, et al. Nat Rev Rheumatol. ;11(1):35-44. PMC4374654, F3
Pathway figure: Emerging regulators of the inflammatory process in osteoarthritis
